EC 5.1.1.1: alanine racemase (BRENDA) (part 5 of 8)
Reaction: L-alanine = D-alanine

Protein in Bacillus subtilis: studied in [Babu 1974, Henderson 1976, Tanizawa 1988, Yoshimura 1992, Yoshimura 2008, Zhu 2011]; alr1 (P10725), alr2 (P94494) [Pierce 2009]; racE (P94556) [Prosser 2016]
Reaction and mechanism in Bacillus subtilis: L-alanine = D-alanine (the active site of the alanine racemase reacts asymmetrically with the enantiomers of the substrate and has a conformation which greatly favors the D-enantiomer) [Henderson 1976]
Natural substrates and products in Bacillus subtilis: L-alanine -> D-alanine [Yoshimura 2008]; L-alanine <=> D-alanine [Pierce 2009, Zhu 2011, Prosser 2016]
Substrates and products in Bacillus subtilis: L-Ala -> D-Ala [Babu 1974, Henderson 1976, Tanizawa 1988, Yoshimura 1992]; exchange of the alpha-hydrogen of D-Ala and L-Ala with D2O [Babu 1974]; L-alanine <=> D-alanine (alanine racemase can discriminate effectively between L-alanine and L-2-aminobutyric acid, and selectively and reversibly catalyzes L-alanine to D-alanine transformation Therefore, the enzyme shows ability of eliminating L-Ala from the reaction mixtures of L-2-aminobutyric acid biosynthesis, method optimization and evaluation in a coupled reaction with D-amino acid oxidase converting D-alanine to pyruvate stereoselectively, overview) [Zhu 2011]
Cofactors in Bacillus subtilis: pyridoxal 5'-phosphate (pyridoxal 5'-phosphate binds to Lys of the enzyme protein and forms an aldimine Schiff base. The alpha-proton of the substrate is then abstracted, and the pyridoxal 5'-phosphate carbanion is generated) [Yoshimura 1992]; pyridoxal 5'-phosphate (pyridoxal 5'-phosphate dependent enzyme) [Yoshimura 1992]; pyridoxal 5'-phosphate (stabilizes anionic intermediate after abstraction of alpha-hydrogen of the substrate amino acid by forming a quinoid intermediate) [Yoshimura 2008]; pyridoxal 5'-phosphate [Pierce 2009]; pyridoxal 5'-phosphate (dependent on) [Zhu 2011]
Inhibitors (-) in Bacillus subtilis: D-Chloroalanine (Ki: 0.005 mM, competitive) [Henderson 1976]; L-chloroalanine (Ki: 1.71 mM, noncompetitive) [Henderson 1976]; beta-Chloro-D-alanine (BCDA, its primary target is glutamate racemase, poor activity oagainst alanine racemase activity, potent antituberculosis activity. BCDA does not inhibit the D-alanine pathway in intact cells, consistent with its poor in vitro activity, it is instead an irreversible mechanism-based inactivator of glutamate racemase (MurI), an upstream enzyme in the same early stage of peptidoglycan biosynthesis. Inhibition kinetics, overview. Glutamate racemase (MurI) is a pyridoxal 5'-phosphate-independent racemase and is therefore unable to undergo the same mechanism of inhibition as Alr with BCDA) [Prosser 2016]
Ki in Bacillus subtilis: 0.23 mM for beta-Chloro-D-alanine (pH 7.6, 37°C) [Prosser 2016]
KM in Bacillus subtilis: 5.9 mM for L-alanine (pH 7.6, 37°C) [Prosser 2016]
kcat in Bacillus subtilis: 1190 s-1 for L-alanine (pH 7.6, 37°C) [Prosser 2016]
kcat/KM in Bacillus subtilis: 201.7 mM-1 s-1 for L-alanine (pH 7.6, 37°C) [Prosser 2016]
Molecular weight in Bacillus subtilis: 43650 Da (precided weight from primary sequence of 394 amino acids, yncD) [Pierce 2009]
pH optimum in Bacillus subtilis: 9.5 (dal, extracts are assayed (in triplicate) by monitoring NADH production in spectrophotometric assay with L-alanine dehydrogenase) [Pierce 2009]; 10-10.5 (yncD, extracts are assayed (in triplicate) by monitoring NADH production in spectrophotometric assay with L-alanine dehydrogenase) [Pierce 2009]; 7.5 (assay at) [Zhu 2011]; 7.6 (assay at) [Prosser 2016]
pH range in Bacillus subtilis: 8.5-11 (pH 8.5: 35% of max. activity, pH 11: 8% of max. activity, dal, extracts are assayed (in triplicate) by monitoring NADH production in spectrophotometric assay with L-alanine dehydrogenase) [Pierce 2009]; 8.5-11 (pH 8.5: 42% of max. activity, pH 11: 58% of max. activity, yncD, extracts are assayed (in triplicate) by monitoring NADH production in spectrophotometric assay with L-alanine dehydrogenase) [Pierce 2009]
Temperature optimum in Bacillus subtilis: 50 °C (dal, extracts are assayed (in triplicate) by monitoring NADH production in spectrophotometric assay with L-alanine dehydrogenase) [Pierce 2009]; 55 °C (yncD, extracts are assayed (in triplicate) by monitoring NADH production in spectrophotometric assay with L-alanine dehydrogenase) [Pierce 2009]; 37 °C (assay at) [Zhu 2011, Prosser 2016]
Temperature range in Bacillus subtilis: 30-70 °C (30°C: approx. 25% of max. activity, 70°C: approx. 8% of max. activity, yncD, extracts are assayed (in triplicate) by monitoring NADH production in spectrophotometric assay with L-alanine dehydrogenase) [Pierce 2009]; 30-60 °C (30°C and 60°C: approx. 20% of max. activity, dal, extracts are assayed (in triplicate) by monitoring NADH production in spectrophotometric assay with L-alanine dehydrogenase) [Pierce 2009]
Cloning in Bacillus subtilis: recombinant expression in D-Alanine auxotrophic Escherichia coli strain MB2159 and DN1686, a D-Ala auxotrophic mutant [Pierce 2009]; recombinant expression in D-Alanine auxotrophic Escherichia coli strains MB2159 and DN1686, a D-Ala auxotrophic mutant [Pierce 2009]; enzyme expression in Escherichia coli strain BL21(DE3)/pETALR [Zhu 2011]; gene alr, recombinant His-tagged enzyme in Escherichia coli strain BL21(DE3) [Prosser 2016]
Purification in Bacillus subtilis: recombinant His-tagged enzyme from Escherichia coli strain BL21(DE3) by nickel affinity chromatography, tag cleavage [Prosser 2016]
Names used in Bacillus subtilis: DadB [Yoshimura 2008]; alanine racemase [Pierce 2009]; ALR [Zhu 2011]; MurI [Prosser 2016]

Protein in Enterococcus faecalis: studied in [Wood 1955, Yoshimura 1992, Priyadarshi 2008, Azam 2016]; O-carbamoyl-D-Ser-resistant mutant [Badet 1985]
Natural substrates and products in Enterococcus faecalis: L-alanine <=> D-alanine [Priyadarshi 2008, Azam 2016]
Substrates and products in Enterococcus faecalis: L-Ala -> D-Ala (specific for Ala) [Wood 1955]; L-Ala -> D-Ala [Badet 1985, Yoshimura 1992]
Cofactors in Enterococcus faecalis: pyridoxal 5'-phosphate (required as coenzyme) [Wood 1955]; pyridoxal 5'-phosphate (1 pyridoxal 5'-phosphate per 42000 MW subunit) [Badet 1985]; pyridoxal 5'-phosphate (pyridoxal 5'-phosphate binds to Lys of the enzyme protein and forms an aldimine Schiff base. The alpha-proton of the substrate is then abstracted, and the pyridoxal 5'-phosphate carbanion is generated) [Yoshimura 1992]; pyridoxal 5'-phosphate (pyridoxal 5'-phosphate dependent enzyme) [Yoshimura 1992]; pyridoxal 5'-phosphate [Priyadarshi 2008]; pyridoxal 5'-phosphate (PLP, dependent on) [Azam 2016]
Activators (+) in Enterococcus faecalis: glutathione (required for maximal activity) [Wood 1955]
Inhibitors (-) in Enterococcus faecalis: (1-Aminoethyl)phosphonate (D- and L-(1-aminoethyl)phosphonate) [Badet 1985]; O-Carbamoyl-D-Ser (inhibition of wild type enzyme but not of the O-carbamoyl-D-Ser mutant) [Badet 1985]; (2S)-1-oxo-1-[[(1R)-1-phosphonoethyl]amino]propan-2-yl L-methioninate [Azam 2016]; (6R)-3-[(D-alanyloxy)methyl]-8-oxo-7-[2-(thiophen-2-yl)acetamido]-5-thia-1-azabicyclo[4.2.0]oct-2-ene-2-carboxylic acid [Azam 2016]; alafosfalin [Azam 2016]; chlorovinyl glycine [Azam 2016]; D-cycloserine (importance of N2-structural site in cyloserine for bioactivity) [Azam 2016]; L-leucyl-N-[(1R)-1-phosphonoethyl]-L-alaninamide [Azam 2016]; L-norvalyl-L-chlorovinylglycine [Azam 2016]; O-carbamoyl-D-serine (good inhibitor, determination of primary site of action is based on the observed accumulation of UDP-MurNAc-L-Ala-D-Glu-L-Lys and on the absence of D-Ala-O-carbamyl-D-serine accumulation) [Azam 2016]
KM in Enterococcus faecalis: 8.5 mM for Ala [Wood 1955]; 2.2 mM for D-Ala [Badet 1985]; 7.8 mM for L-Ala [Badet 1985]; 0.48 mM for D-alanine (pH and temperature not specified in the publication) [Azam 2016]; 6.8 mM for L-alanine (pH and temperature not specified in the publication) [Azam 2016]
Specific activity in Enterococcus faecalis: 2920 µmol/min/mg [Badet 1985]
Function in Enterococcus faecalis: evolution (alanine racemase is a fold type III pyridoxal 5'-phosphate-dependent amino acid racemase enzyme) [Azam 2016]
Subunits in Enterococcus faecalis: x * 42000, SDS-PAGE [Badet 1985]; monomer [Yoshimura 1992]
Molecular weight in Enterococcus faecalis: 42000 Da (x * 42000, SDS-PAGE) [Badet 1985]; 67000 Da (gel filtration) [Badet 1985]; 40100 Da (SDS-PAGE) [Priyadarshi 2008]
pH optimum in Enterococcus faecalis: 8.5 [Wood 1955]; 9 [Badet 1985]
Crystal structure in Enterococcus faecalis: hanging-drop vapor-diffusion method, protein concentration: 20 mg/ml; crystal screen buffer: 0.1 M HEPES, pH 8.0, 22% (w/v) PEG 8000, 0.3 M Ca-acetate, and 1/10 (v/v) cyclohexyl-methyl-beta-D-maltoside, drop: ratio 1/2 mixed protein solution and buffer (sum 2 microl) hanging over 1 ml of buffer; cryo-protecting solution: 0.1 M HEPES, pH 8.0, 22% (w/v) PEG 8000, 0.3 M Ca-acetate, 30% (v/v) glycerol and 1/10 (v/v) cyclohexyl-methyl-beta-D-maltoside for flashcooling in liquid nitrogen, diffracted to 2.5 A [Priyadarshi 2008]
Cloning in Enterococcus faecalis: amplified from genomic DNA from Enterococcus faecalis via PCR, integrated into pET22b, transformation of Escherichia coli BL21 (DE3) for overexpression as His-tagged protein [Priyadarshi 2008]
Purification in Enterococcus faecalis: Ni2+-NTA resin (His-tagged overexpressed protein), Hitrap Q-column, Superdex S prep grad column [Priyadarshi 2008]
Names used in Enterococcus faecalis: ALR [Azam 2016]

Protein in Tolypocladium inflatum: studied in [Hoffmann 1994, Yoshimura 2008, di Salvo 2013]
Reaction and mechanism in Tolypocladium inflatum: L-alanine = D-alanine (reaction mechanism, overview) [di Salvo 2013]
Natural substrates and products in Tolypocladium inflatum: key enzyme in cyclosporin A biosynthesis [Hoffmann 1994]; L-alanine -> D-alanine (responsible for the synthesis of the d-alanine moiety present in cyclosporin A and of HC-toxin) [Yoshimura 2008]; L-alanine <=> D-alanine [di Salvo 2013]; Tolypocladium inflatum alanine racemase is able to catalyse retroaldol cleavage and transamination reactions, kinetic analysis and reaction mechanisms, overview [di Salvo 2013]
Substrates and products in Tolypocladium inflatum: L-Ala -> D-Ala [Hoffmann 1994]; D-alanine <=> L-alanine [di Salvo 2013]; L-alanine <=> D-alanine (reversible reaction from an external aldimine in both directions via a quinonoid intermediate, overview) [di Salvo 2013]
Cofactors in Tolypocladium inflatum: pyridoxal 5'-phosphate (required as coenzyme) [Hoffmann 1994]; pyridoxal 5'-phosphate [Yoshimura 2008]; pyridoxal 5'-phosphate (dependent on) [di Salvo 2013]
Activators (+) in Tolypocladium inflatum: DTT (optimal activation at 40 mM) [di Salvo 2013]
KM in Tolypocladium inflatum: 2 mM for D-Ala [Hoffmann 1994]; 1.4 mM for D-alanine (pH 7.6, 37°C, recombinant enzyme) [di Salvo 2013]; 4.8 mM for L-alanine (pH 7.6, 37°C, recombinant enzyme) [di Salvo 2013]
kcat in Tolypocladium inflatum: 0.06 s-1 for D-alanine (pH 7.6, 37°C, recombinant enzyme) [di Salvo 2013]; 0.9 s-1 for L-alanine (pH 7.6, 37°C, recombinant enzyme) [di Salvo 2013]
kcat/KM in Tolypocladium inflatum: 0.038 mM-1 s-1 for L-alanine (pH 7.6, 37°C, recombinant enzyme) [di Salvo 2013]; 0.045 mM-1 s-1 for D-alanine (pH 7.6, 37°C, recombinant enzyme) [di Salvo 2013]
Specific activity in Tolypocladium inflatum: 143 µmol/min/mg [Hoffmann 1994]
Function in Tolypocladium inflatum: evolution (the enzyme shows evolutionary and structural similarity to the promiscuous enzymes serine hydroxymethyltransferase, EC 2.1.2.1, and threonine aldolase, EC 4.1.2.48. The three enzymes represent a model of divergent evolution from an ancestral enzyme that was able to catalyse all the reactions of the modern enzymes. Similarly to serine hydroxymethyltransferase and threonine aldolase, Tolypocladium inflatum alanine racemase is able to catalyse retroaldol cleavage and transamination reactions) [di Salvo 2013]; physiological function (the pyridoxal 5'-phosphate-dependent enzyme alanine racemase produces the D-alanine incorporated in the cyclic peptide cyclosporine A synthesized by the fungus) [di Salvo 2013]
Subunits in Tolypocladium inflatum: 3 or 4 * 37000, SDS-PAGE [Hoffmann 1994]; three-dimensional structure modeling of Tolypocladium inflatum alanine racemase based on the threonine aldolase crystal structure, homology modeling, overview [di Salvo 2013]
Molecular weight in Tolypocladium inflatum: 37000 Da (3 or 4 * 37000, SDS-PAGE) [Hoffmann 1994]; 120000-150000 Da (gel filtration) [Hoffmann 1994]
pH optimum in Tolypocladium inflatum: 8.8 (L-Ala) [Hoffmann 1994]; 9.5 (D-Ala) [Hoffmann 1994]; 7.6 (assay at) [di Salvo 2013]
Temperature optimum in Tolypocladium inflatum: 42 °C (L-Ala) [Hoffmann 1994]; 37 °C (assay at) [di Salvo 2013]
Cloning in Tolypocladium inflatum: expression of soluble His-tagged NusA fusion enzyme in Escherichia coli strain HMS174(lambdaDE3) [di Salvo 2013]
Purification in Tolypocladium inflatum: recombinant His-tagged NusA fusion enzyme from Escherichia coli strain HMS174(lambdaDE3) by nickel affinity chromatography, ultrafiltration, cleavage of the fusion protein, and anion exchange chromatography [di Salvo 2013]
Names used in Tolypocladium inflatum: tAlaRac [di Salvo 2013]

Protein in Streptomyces lavendulae: studied in [Noda 2005, Noda 2004b]; alr (Q65YW7) [Noda 2004a]
Substrates and products in Streptomyces lavendulae: D-alanine <=> L-alanine [Noda 2005, Noda 2004a]; D-serine <=> L-serine [Noda 2005]; L-alanine <=> D-alanine [Noda 2005, Noda 2004a]; L-serine <=> D-serine [Noda 2005]
Cofactors in Streptomyces lavendulae: pyridoxal 5'-phosphate [Noda 2004b]
Inhibitors (-) in Streptomyces lavendulae: D-cycloserine (time-dependent inactivation rate of enzyme from Streptomyces lavendulae is slower than for enzyme from Escherichia coli. Enzyme from Streptomyces lavendulae is one of its self-resistance determinants) [Noda 2004a]; not inhibitory: L-cycloserine [Noda 2004a]; D-cycloserine (mechanism of inactivation and comparison with inactivation of Bacillus stearothermophilus enzyme) [Noda 2004b]; L-Cycloserine (mechanism of inactivation and comparison with inactivation of Bacillus stearothermophilus enzyme) [Noda 2004b]
Ki in Streptomyces lavendulae: 0.87 mM for D-cycloserine (pH 8.2, 25°C) [Noda 2004a]
KM in Streptomyces lavendulae: 0.4 mM for L-alanine (pH 8.2, 37°C) [Noda 2005]; 0.4 mM for D-alanine (pH 8.2, 37°C) [Noda 2005]; 10 mM for D-serine (pH 8.2, 37°C) [Noda 2005]; 27 mM for L-serine (pH 8.2, 37°C) [Noda 2005]; 0.7 mM for L-alanine (pH 8.2, 25°C) [Noda 2004a]; 0.7 mM for D-alanine (pH 8.2, 25°C) [Noda 2004a]
kcat in Streptomyces lavendulae: 5.5 s-1 for D-serine (pH 8.2, 37°C) [Noda 2005]; 13.3 s-1 for L-serine (pH 8.2, 37°C) [Noda 2005]; 55 s-1 for L-alanine (pH 8.2, 37°C) [Noda 2005]; 63.3 s-1 for D-alanine (pH 8.2, 37°C) [Noda 2005]; 55 s-1 for L-alanine (pH 8.2, 25°C) [Noda 2004a]; 70 s-1 for D-alanine (pH 8.2, 25°C) [Noda 2004a]
Specific activity in Streptomyces lavendulae: assay method based on circular dichroism spectra of D- and L-alanine [Noda 2005]
Localisation in Streptomyces lavendulae: soluble [Noda 2004a]
Subunits in Streptomyces lavendulae: dimer (2 * 39900, calculated, 2 * 42000, SDs-PAGE) [Noda 2004a]
Molecular weight in Streptomyces lavendulae: 39900 Da (2 * 39900, calculated, 2 * 42000, SDs-PAGE) [Noda 2004a]; 42000 Da (2 * 39900, calculated, 2 * 42000, SDs-PAGE) [Noda 2004a]; 80000 Da (gel filtration) [Noda 2004a]
Crystal structure in Streptomyces lavendulae: free enzyme and in complex with D- or L-cycloserine [Noda 2004b]
Purification in Streptomyces lavendulae: recombinant protein [Noda 2004a]

Protein in Procambarus clarkii: studied in [Shibata 2000]
Substrates and products in Procambarus clarkii: L-Ala <=> D-Ala (the ratio of the activity for conversion of D-alanine to L-alanine to that of the reverse conversion is constantly about 0.5 in the pH range 7-9.5) [Shibata 2000]; no racemization of L-Ser, L-Asp, L-Glu, L-Val and L-Arg [Shibata 2000]
Cofactors in Procambarus clarkii: pyridoxal 5'-phosphate (enzyme is dependent on, maximal activity at 0.025 mM) [Shibata 2000]
Inhibitors (-) in Procambarus clarkii: aminooxyacetic acid (1 mM, complete inhibition) [Shibata 2000]; D-cycloserine (1 mM, 95% inhibition) [Shibata 2000]; hydroxylamine (1 mM, complete inhibition) [Shibata 2000]; L-Cycloserine (1 mM, 90% inhibition) [Shibata 2000]; NaCl (at concentrations around seawater level) [Shibata 2000]; NEM (1 mM, 22% inhibition) [Shibata 2000]; PCMB (1 mM, 91% inhibition) [Shibata 2000]; phenylhydrazine (1 mM, 72% inhibition) [Shibata 2000]; pyridoxal 5'-phosphate (0.4 mM, 51% inhibition) [Shibata 2000]; Sodium borohydride (1 mM, 30% inhibition) [Shibata 2000]
KM in Procambarus clarkii: effect of NaCl on Km-value [Shibata 2000]; 73.5 mM for D-Ala (30°C, pH 8.5) [Shibata 2000]; 171 mM for L-Ala (30°C, pH 8.5) [Shibata 2000]
kcat in Procambarus clarkii: 3270 s-1 for D-Ala (30°C, pH 8.5) [Shibata 2000]; 3272 s-1 for D-Ala (30°C, pH 8.5) [Shibata 2000]; 7500 s-1 for L-Ala (30°C, pH 8.5) [Shibata 2000]; 7504 s-1 for L-Ala (30°C, pH 8.5) [Shibata 2000]
Specific activity in Procambarus clarkii: 2044 µmol/min/mg [Shibata 2000]
Subunits in Procambarus clarkii: monomer (1 * 58000, SDS-PAGE) [Shibata 2000]
Molecular weight in Procambarus clarkii: 58000 Da (1 * 58000, SDS-PAGE) [Shibata 2000]; 60000 Da (gel filtration) [Shibata 2000]
pH optimum in Procambarus clarkii: 8.5 (D-Ala as substrate) [Shibata 2000]; 9 (L-Ala as substrate) [Shibata 2000]
Temperature optimum in Procambarus clarkii: 30-40 °C [Shibata 2000]
Storage in Procambarus clarkii: 4°C, 50 mM potassium phosphate buffer, pH 7.2, 0.01 mM pyridoxal 5'-phosphate, 6 months, 20% loss of activity [Shibata 2000]

Protein in Ligilactobacillus salivarius: alr (Q1WV14) [Kobayashi 2015]
Natural substrates and products in Ligilactobacillus salivarius: L-alanine <=> D-alanine [Kobayashi 2015]
Cofactors in Ligilactobacillus salivarius: pyridoxal 5'-phosphate [Kobayashi 2015]
Activators (+) in Ligilactobacillus salivarius: wild-type enzyme ALR is strongly activated by low concentrations (e.g. 1 mM) of short-chain carboxylates, and is inhibited at higher concentrations (e.g. 10 mM), enzyme residue A131 mediates the activation and stabilization of enzyme ALR by short chain carboxylates [Kobayashi 2015]
Inhibitors (-) in Ligilactobacillus salivarius: 2-oxoglutarate [Kobayashi 2015]; acetate [Kobayashi 2015]; aspartate [Kobayashi 2015]; Butyrate [Kobayashi 2015]; DL-lactate [Kobayashi 2015]; wild-type enzyme ALR is strongly activated by low concentrations (e.g. 1 mM) of short-chain carboxylates, and is inhibited at higher concentrations (e.g. 10 mM). The enzyme mutant ALRA131K is inhibited at all carboxylate concentrations tested (1-40 mM). Both propionate and butyrate strongly inhibit mutant ALRA131K. ALR and ALRA131K are both inhibited by DL-lactate, though wild-type ALR is inhibited to a lesser degree than ALRA131K. In addition, succinate, pyruvate, 2-oxoglutarate, oxaloacetate, and aspartate also more strongly inhibit mutant ALRA131K than wild-type ALR [Kobayashi 2015]; oxaloacetate [Kobayashi 2015]; propionate [Kobayashi 2015]; pyruvate [Kobayashi 2015]; succinate [Kobayashi 2015]
Specific activity in Ligilactobacillus salivarius: 161 µmol/min/mg (purified recombinant His-tagged wild-type enzyme, pH 7.0, 30°C) [Kobayashi 2015]; 438 µmol/min/mg (purified recombinant His-tagged mutant A131K enzyme, pH 7.0, 30°C) [Kobayashi 2015]
Function in Ligilactobacillus salivarius: physiological function (alanine racemase (ALR) is responsible for the high D-alanine production in Lactobacillus salivarius) [Kobayashi 2015]
Variants in Ligilactobacillus salivarius: A131K (site-directed mutagenesis, the mutant shows a 3fold increased activity compared to wild-type) [Kobayashi 2015]
Subunits in Ligilactobacillus salivarius: x * 43000, recombinant His-tagged enzyme, SDS-PAGE [Kobayashi 2015]
pH optimum in Ligilactobacillus salivarius: 8 (recombinant wild-type enzyme, with or without acetate) [Kobayashi 2015]; 9 (recombinant enzyme mutant A131K, with or without acetate) [Kobayashi 2015]
Temperature optimum in Ligilactobacillus salivarius: 35 °C (recombinant wild-type enzyme, without acetate) [Kobayashi 2015]; 45 °C (recombinant enzyme mutant A131K, with or without acetate) [Kobayashi 2015]; 50 °C (recombinant wild-type enzyme, in presence of 1 mM acetate) [Kobayashi 2015]
Stability in Ligilactobacillus salivarius: acetate increases the stability of enzyme ALR, enzyme residue A131 mediates the activation and stabilization of enzyme ALR by short chain carboxylates [Kobayashi 2015]
Cloning in Ligilactobacillus salivarius: gene alr, sequence comparisons, recombinant expression of His-tagged wild-type and mutant enzymes in Escherichia coli strain BL21-CodonPlusTM(DE3)-RIPL [Kobayashi 2015]
Purification in Ligilactobacillus salivarius: recombinant His-tagged wild-type and mutant enzymes from Escherichia coli strain BL21-CodonPlusTM(DE3)-RIPL by nickel affinity chromatography, dialysis, and ultrafiltration [Kobayashi 2015]
Names used in Ligilactobacillus salivarius: ALR [Kobayashi 2015]

Protein in Peribacillus psychrosaccharolyticus: alr (Q9S5V6) [Okubo 1999]; studied in [Okubo 2000]
Substrates and products in Peribacillus psychrosaccharolyticus: L-Ala <=> D-Ala [Okubo 1999]
Cofactors in Peribacillus psychrosaccharolyticus: pyridoxal 5'-phosphate (Km: 0.005 mM, at 30°C) [Okubo 1999]; pyridoxal 5'-phosphate (Km at 30°C is 0.005 mM. Maximal activity is obtained in presence of more than 0.125 mM pyridoxal 5'-phosphate. The decrease in activity at incubation temperatures over 40°C is consistent with the decrease in the amount of bound pyridoxal 5'-phosphate) [Okubo 2000]
KM in Peribacillus psychrosaccharolyticus: 12.2 mM for D-Ala (30°C, pH 8.3) [Okubo 1999]; 17.9 mM for L-Ala (30°C, pH 8.3) [Okubo 1999]
Specific activity in Peribacillus psychrosaccharolyticus: 650 µmol/min/mg (L-Ala, 0°C) [Okubo 1999]
Subunits in Peribacillus psychrosaccharolyticus: dimer (2 * 42500, SDS-PAGE) [Okubo 1999]
Molecular weight in Peribacillus psychrosaccharolyticus: 42500 Da (2 * 42500, SDS-PAGE) [Okubo 1999]; 73000 Da (gel filtration) [Okubo 1999]
pH optimum in Peribacillus psychrosaccharolyticus: 8-10 [Okubo 1999]
Temperature optimum in Peribacillus psychrosaccharolyticus: 35 °C (in absence of pyridoxal 5'-phosphate) [Okubo 1999]; 60 °C (in presence of an excess amount of pyridoxal 5'-phosphate, 0.4 mM) [Okubo 1999]; 60 °C [Okubo 2000]
Temperature range in Peribacillus psychrosaccharolyticus: 60 °C (about 30% of maximal activity at 0°C and at 60°C, in absence of pyridoxal 5'-phosphate) [Okubo 1999]; 30-50 °C (30°C, 45% of maximal activity, 50°C: about 50% of maximal activity, in presence of an excess amount of pyridoxal 5'-phosphate, 0.4 mM) [Okubo 1999]; 40-70 °C (40°C: about 60% of maximal activity, 70°C: about 50% of maximal activity) [Okubo 2000]
pI in Peribacillus psychrosaccharolyticus: 5.7 [Okubo 1999]
Thermal stability in Peribacillus psychrosaccharolyticus: 35 °C (pH 8.3, 1 h, the purified is extremely labile over 35°C) [Okubo 1999]; 50 °C (pH 8.3, 1 h, stabilized up to 50°C in presence of excess amounts of pyridoxal 5'-phosphate, 0.4 mM, complete inactivation in absence of pyridoxal 5'-phosphate) [Okubo 1999]; 40 °C (the decrease in the enzyme activity at incubation temperatures over 40°C is consistent with the decrease in the amount of bound pyridoxal 5'-phosphate, no effect on stability at lower temperatures, 0-30°C) [Okubo 2000]
Stability in Peribacillus psychrosaccharolyticus: pyridoxal 5'-phosphate present in the solvent suppresses the enzyme's unfolding [Okubo 2000]
Storage in Peribacillus psychrosaccharolyticus: -80°C, 60 days [Okubo 1999]; 4°C, 3 weeks [Okubo 1999]
Cloning in Peribacillus psychrosaccharolyticus: expression in Escherichia coli SOLR with a plasmid yYOK3 [Okubo 1999]
Purification in Peribacillus psychrosaccharolyticus: recombinant enzyme [Okubo 1999]

Protein in Thermotoga maritima: aar (Q9X0Z7) [Ferla 2017]
Natural substrates and products in Thermotoga maritima: L-alanine <=> D-alanine [Ferla 2017]; the enzyme is a physiologically bifunctional alanine/glutamate racemase (EC 5.1.1.1/EC 5.1.1.3), it is not highly active, but it is clearly sufficient. The metC encoded L-alanine/L-glutamate racemase is a multifunctional CBL/ALR. CBL (EC 4.4.1.13) activity is no longer required in these bacteria [Ferla 2017]
Substrates and products in Thermotoga maritima: TmCBL is a substantially better GLR (EC 5.1.1.3) than an ALR (EC 5.1.1.1) [Ferla 2017]
Cofactors in Thermotoga maritima: pyridoxal 5'-phosphate [Ferla 2017]
KM in Thermotoga maritima: Michaelis-Menten steady-state kinetics [Ferla 2017]; 0.38 mM for L-alanine (recombinant His-tagged enzyme, pH 8.0, 70°C, bicine buffer) [Ferla 2017]; 4.2 mM for L-alanine (recombinant His-tagged enzyme, pH 8.0, 37°C, Tris buffer) [Ferla 2017]; 8.2 mM for L-alanine (recombinant His-tagged enzyme, pH 8.0, 37°C, bicine buffer) [Ferla 2017]
kcat in Thermotoga maritima: 0.0024 s-1 for L-alanine (recombinant His-tagged enzyme, pH 8.0, 70°C, bicine buffer) [Ferla 2017]; 0.0065 s-1 for L-alanine (recombinant His-tagged enzyme, pH 8.0, 37°C, bicine buffer) [Ferla 2017]; 0.022 s-1 for L-alanine (recombinant His-tagged enzyme, pH 8.0, 37°C, Tris buffer) [Ferla 2017]
kcat/KM in Thermotoga maritima: 0.00079 mM-1 s-1 for L-alanine (recombinant His-tagged enzyme, pH 8.0, 37°C, bicine buffer) [Ferla 2017]; 0.0052 mM-1 s-1 for L-alanine (recombinant His-tagged enzyme, pH 8.0, 37°C, Tris buffer) [Ferla 2017]; 0.0063 mM-1 s-1 for L-alanine (recombinant His-tagged enzyme, pH 8.0, 70°C, bicine buffer) [Ferla 2017]
Function in Thermotoga maritima: evolution (several bacteria with reduced genomes lack alr, encoding alanine racemase, but contain metC encoding cystathionine beta-lyase (CBL, EC 4.4.1.13), which, in these organisms, is a multifunctional CBL/ALR. CBL activity is no longer required in these bacteria. Primordial-like enzymes may be an essential part of the adaptive strategy associated with streamlining) [Ferla 2017]; metabolism (several bacteria with reduced genomes lack alr, encoding alanine racemase, but contain metC encoding cystathionine beta-lyase (CBL, EC 4.4.1.13), which, in these organisms, is a multifunctional CBL/ALR. CBL activity is no longer required in these bacteria) [Ferla 2017]
pH optimum in Thermotoga maritima: 8 (assay at) [Ferla 2017]
Temperature optimum in Thermotoga maritima: 70 °C [Ferla 2017]
Cloning in Thermotoga maritima: gene metC, phylogenetic analysis, the recombinant His6-tagged enzyme TmCBL is overexpressed in a metC-deficient DELTAmetC Escherichia coli mutant strain and can complement it. The enzyme rescues the alanine racemase knockout, Escherichia coli strain MB2795 (DELTAalrDELTAdadX), as quickly as expressing Escherichia coli ALR itself. Recombinant production of His6-tagged enzyme in a soluble form [Ferla 2017]
Names used in Thermotoga maritima: AAR [Ferla 2017]; ALR [Ferla 2017]; CBL/ALR [Ferla 2017]; cystathionine beta-lyase [Ferla 2017]; MetC [Ferla 2017]; see also EC 4.4.1.13 and EC 5.1.1.3 [Ferla 2017]; TmCBL [Ferla 2017]

References:
[Wood 1955] Wood, W.A. Amino acid racemase (1955), Methods Enzymol., 2, 212-217.
[Babu 1974] Babu, U.M.; Johnston, R.B. D2O-alanine exchange reactions catalyzed by alanine racemase and glutamic pyruvic transaminase (1974), Biochem. Biophys. Res. Commun., 58, 460-466.
[Henderson 1976] Henderson, L.L.; Johnson, R.B. Inhibition studies of the enantiomers of beta-chloroalanine on purified alanine racemase from Bacillus subtilis (1976), Biochem. Biophys. Res. Commun., 68, 793-798.
[Badet 1985] Badet, B.; Walsh, C. Purification of an alanine racemase from Streptococcus faecalis and analysis of its inactivation by (1-aminoethyl)phosphonic acid enantiomers (1985), Biochemistry, 24, 1333-1341.
[Tanizawa 1988] Tanizawa, K.; Ohshima, A.; Scheidegger, A.; Inagaki, K.; Tanaka, H.; Soda, K. Thermostable alanine racemase from Bacillus stearothermophilus: DNA and protein sequence determination and secondary structure prediction (1988), Biochemistry, 27, 1311-1316.
[Yoshimura 1992] Yoshimura, T.; Esaki, N.; Soda, K. Structure and function of alanine racemase (1992), Bull. Inst. Chem. Res. Kyoto Univ., 70, 378-384.
[Hoffmann 1994] Hoffmann, K.; Schneider-Scherzer, E.; Kleinkauf, H.; Zocher, R. Purification and characterization of eucaryotic alanine racemase acting as key enzyme in cyclosporin biosynthesis (1994), J. Biol. Chem., 269, 12710-12714.
[Okubo 1999] Okubo, Y.; Yokoigawa, K.; Esaki, N.; Soda, K.; Kawai, H. Characterization of psychrophilic alanine racemase from Bacillus psychrosaccharolyticus (1999), Biochem. Biophys. Res. Commun., 256, 333-340.
[Shibata 2000] Shibata, K.; Shirasuna, K.; Motegi, K.; Kera, Y.; Abe, H.; Yamada, R. Purification and properties of alanine racemase from crayfish Procambarus clarkii (2000), Comp. Biochem. Physiol. B, 126, 599-608.
[Okubo 2000] Okubo, Y.; Yokoigawa, K.; Esaki, N.; Soda, K.; Misono, H. High catalytic activity of alanine racemase from psychrophilic Bacillus psychrosaccharolyticus at high temperatures in the presence of pyridoxal 5'-phosphate (2000), FEMS Microbiol. Lett., 192, 169-173.
[Noda 2005] Noda, M.; Matoba, Y.; Kumagai, T.; Sugiyama, M. A novel assay method for an amino acid racemase reaction based on circular dichroism (2005), Biochem. J., 389, 491-496.
[Noda 2004a] Noda, M.; Kawahara, Y.; Ichikawa, A.; Matoba, Y.; Matsuo, H.; Lee, D.G.; Kumagai, T.; Sugiyama, M. Self-protection mechanism in D-cycloserine-producing Streptomyces lavendulae. Gene cloning, characterization, and kinetics of its alanine racemase and D-alanyl-D-alanine ligase, which are target enzymes of D-cycloserine (2004), J. Biol. Chem., 279, 46143-46152.
[Noda 2004b] Noda, M.; Matoba, Y.; Kumagai, T.; Sugiyama, M. Structural evidence that alanine racemase from a D-cycloserine-producing microorganism exhibits resistance to its own product (2004), J. Biol. Chem., 279, 46153-46161.
[Yoshimura 2008] Yoshimura, T.; Goto, M. D-amino acids in the brain: structure and function of pyridoxal phosphate-dependent amino acid racemases (2008), FEBS J., 275, 3527-3537.
[Pierce 2009] Pierce, K.J.; Salifu, S.P.; Tangney, M. Gene cloning and characterization of a second alanine racemase from Bacillus subtilis encoded by yncD (2009), FEMS Microbiol. Lett., 283, 69-74.
[Priyadarshi 2008] Priyadarshi, A.; Lee, E.H.; Sung, M.W.; Kim, J.H.; Ku, M.J.; Kim, E.E.; Hwang, K.Y. Overexpression, crystallization, and preliminary X-ray crystallographic analysis of the alanine racemase from Enterococcus faecalis v583 (2008), J. Microbiol. Biotechnol., 18, 55-58.
[Zhu 2011] Zhu, L.; Tao, R.; Wang, Y.; Jiang, Y.; Lin, X.; Yang, Y.; Zheng, H.; Jiang, W.; Yang, S. Removal of L-alanine from the production of L-2-aminobutyric acid by introduction of alanine racemase and D-amino acid oxidase (2011), Appl. Microbiol. Biotechnol., 90, 903-910.
[di Salvo 2013] di Salvo, M.L.; Florio, R.; Paiardini, A.; Vivoli, M.; D'Aguanno, S.; Contestabile, R. Alanine racemase from Tolypocladium inflatum: a key PLP-dependent enzyme in cyclosporin biosynthesis and a model of catalytic promiscuity (2013), Arch. Biochem. Biophys., 529, 55-65.
[Prosser 2016] Prosser, G.A.; Rodenburg, A.; Khoury, H.; de Chiara, C.; Howell, S.; Snijders, A.P.; de Carvalho, L.P. Glutamate racemase is the primary target of beta-chloro-D-alanine in Mycobacterium tuberculosis (2016), Antimicrob. Agents Chemother., 60, 6091-6099 .
[Azam 2016] Azam, M.A.; Jayaram, U. Inhibitors of alanine racemase enzyme a review (2016), J. Enzyme Inhib. Med. Chem., 31, 517-526 .
[Kobayashi 2015] Kobayashi, J.; Yukimoto, J.; Shimizu, Y.; Ohmori, T.; Suzuki, H.; Doi, K.; Ohshima, T. Characterization of Lactobacillus salivarius alanine racemase short-chain carboxylate-activation and the role of A131 (2015), SpringerPlus, 4, 639 .
[Ferla 2017] Ferla, M.P.; Brewster, J.L.; Hall, K.R.; Evans, G.B.; Patrick, W.M. Primordial-like enzymes from bacteria with reduced genomes (2017), Mol. Microbiol., 105, 508-524 .